Dnmt3l: innate immunity interactions
Curated in InnateDB. Organism: Mus musculus.

Stat4 interacts with Dnmt3l (transcriptional regulation; Dnmt3l dna). chromatin immunoprecipitation array, CD4-positive helper T cell, PMID 19710469